Organism: Mus musculus (Mouse)

Sub-pathway: serotonin from L-tryptophan
Step 1 of 2: Tryptophan 5-hydroxylase 1, gene Tph1, UniProt P17532, EC 1.14.16.4
  (6R)-L-erythro-5,6,7,8-tetrahydrobiopterin + L-tryptophan + O2 = 5-hydroxy-L-tryptophan + (4aS,6R)-4a-hydroxy-L-erythro-5,6,7,8-tetrahydrobiopterin [RHEA:16709] PMID:2110547
  Cofactors: Fe(2+)
  Evidence for the pathway: curator inference (PMID:2110547)
Step 1 of 2: Tryptophan 5-hydroxylase 2, gene Tph2, UniProt Q8CGV2, EC 1.14.16.4
  (6R)-L-erythro-5,6,7,8-tetrahydrobiopterin + L-tryptophan + O2 = 5-hydroxy-L-tryptophan + (4aS,6R)-4a-hydroxy-L-erythro-5,6,7,8-tetrahydrobiopterin [RHEA:16709] PMID:12511643
  Cofactors: Fe(2+)
  Function: Neuron-specific enzyme that catalyzes the conversion of L-tryptophan into 5-hydroxy-L-tryptophan, the rate-limiting step in serotonin production, using Fe(2+) as cofactor and molecular oxygen and tetrahydrobiopterin (BH4) as cosubstrates (PubMed:12511643). Plays a crucial role in regulating mood, anxiety and sleep (PubMed:18665319, PubMed:19520831, PubMed:28972592).
  Evidence for the pathway: experimental (PMID:12511643)

Pathway: serotonin biosynthesis (aromatic compound metabolism) in Mus musculus (Mouse).
